Roles, molecular mechanisms, and signaling pathways of TMEMs in neurological diseases
Roles, molecular mechanisms, and signaling pathways of TMEMs in neurological diseases. Qinghong Chen, et al. Am J Transl Res. 2021;13(12):13273-13297. PMC8748174, F1

TMEM-mediated molecular mechanisms in neurotumors. TMEM expression is increased in glioma. In glioma, TMEM16A and TMEM45A promote tumor-cell migration and proliferation by regulating the expression of MMP2/9 and cell-cycle-associated proteins via NF-κB activity. Upregulated expression of TMEM97 in glioma also promotes tumor-cell metastasis by regulating the expression of cyclins and EMT-related proteins. TMEM140 upregulates the expression of cell adhesion proteins, increases tumor-cell adhesion, inhibits the expression of apoptotic proteins, upregulates the expression of anti-apoptotic proteins, and promotes tumor-cell survival. TMEM168 shortens the cell cycle, reduces apoptosis, and promotes tumor-cell proliferation via the Wnt/β-catenin pathway. TMEM176A regulates the growth cycle of GBM cells, inhibits apoptosis, and accelerates tumor progression.

Candidate Homo sapiens genes, from OCR of the figure and alias matching: BCL2, PCNA, CDK2, CDK4, BAX, CDH1, ICAM1, VCAM1
